N-Acyl-L-glutamine (cpd01760) in ModelSEED biochemistry

formula C6H8N2O4R, charge -1, mass 173.0; SMILES *C(=O)N[C@@H](CCC(N)=O)C(=O)[O-]

Synonyms: CPD-21081; N(2)-acyl-L-glutamine(1-); N-(fatty acyl)-L-glutaminate; N-fatty-acyl-L-Gln(1-); an N(2)-acyl-L-glutamine; an N-(fatty acyl)-L-glutamine; an Nalpha-acyl-L-glutamine

KEGG C02716; MetaCyc CPD-21081; ChEBI 149743, 87584

Formed in:
- L-Glutamine + Acyl-CoA <=> CoA + H+ + N-Acyl-L-glutamine (rxn05860, EC 2.3.1.68)
- L-Glutamine + an acyl-CoA <=> CoA + H+ + N-Acyl-L-glutamine (rxn49210)
Consumed in:
- H2O + H+ + N-Acyl-L-glutamine <=> L-Glutamine + Carboxylates (rxn46001)
- H2O + H+ + N-Acyl-L-glutamine <=> L-Glutamine + a carboxylate (rxn54772)
- H2O + H+ + N-Acyl-L-glutamine <=> Carboxylic acid + L-Glutamine (rxn55630)